PTOV1 (prostate tumor overexpressed 1)
Signalling relations curated in SPIKE. Organism: Homo sapiens.

- Interacts with: SPTAN1 (IP) [PMID 16169070]; PIN1 (IP) [PMID 16713569]; DMTN (IP) [PMID 16169070]; BECN1 (IP) [PMID 20562859]; TMCC2 (IP) [PMID 16169070]